EC 3.1.1.1: carboxylesterase (BRENDA) (part 19 of 22)
Reaction: a carboxylic ester + H2O = an alcohol + a carboxylate

del Loandos, M.H.; Muro, A.C.; Villecco, M.B.; Masman, M.F.; Luiten, P.G.; Andujar, S.A.; Suvirec, F.D.; Enriz, R.D. Catalytic and molecular properties of rabbit liver carboxylesterase acting on 1,8-cineole derivatives (2012), Nat. Prod. Commun., 7, 1117-1122.
Organisms: Oryctolagus cuniculus
Substrates and products: (+/-)-3-endo-acetyloxy-1,8-cineole + H2O -> (1S,3S,4R)-(+)-3-acetyloxy-1,8-cineole + (1R,3R,4S)-(-)-3-hydroxy-1,8-cineole
Source tissue: liver

Jackson, C.J.; Liu, J.W.; Carr, P.D.; Younus, F.; Coppin, C.; Meirelles, T.; Lethier, M.; Pandey, G.; Ollis, D.L.; Russell, R.J.; Weik, M.; Oakeshott, J.G. Structure and function of an insect alpha-carboxylesterase (alphaEsterase7) associated with insecticide resistance (2013), Proc. Natl. Acad. Sci. USA, 110, 10177-10182.
Organisms: Lucilia cuprina
Protein: LcaE7 (Q25252)
Substrates and products: diethyl-4-methylumbelliferyl phosphate + H2O -> ?; methyl decanoate + H2O -> methanol + decanoic acid; methyl hexanoate + H2O -> methanol + hexanoic acid; methyl laurate + H2O -> methanol + lauric acid; methyl myristate + H2O -> methanol + myristic acid; methyl octanoate + H2O -> methanol + octanoic acid
kcat/KM: 50 mM-1 s-1 for diethyl-4-methylumbelliferyl phosphate (in 25 mM Tris-HCl (pH 8.0), at 25°C); 61 mM-1 s-1 for methyl myristate (in 25 mM Tris-HCl (pH 8.0), at 25°C); 200 mM-1 s-1 for methyl laurate (in 25 mM Tris-HCl (pH 8.0), at 25°C); 280 mM-1 s-1 for methyl hexanoate (in 25 mM Tris-HCl (pH 8.0), at 25°C); 830 mM-1 s-1 for methyl octanoate (in 25 mM Tris-HCl (pH 8.0), at 25°C); 1380 mM-1 s-1 for methyl decanoate (in 25 mM Tris-HCl (pH 8.0), at 25°C)
Function: physiological function (the enzyme plays an important physiological role in lipid metabolism and is implicated in the detoxification of organophosphate insecticides)
Variants: M364L/I419F/A472T/I505T/K530E/D554G (the mutant shows enhanced activity)
Subunits: monomer or dimer
Cloning: expressed in Escherichia coli BL21(DE3) cells
Names used: alpha-carboxylesterase; alphaE7; alphaEsterase7

Hiblot, J.; Bzdrenga, J.; Champion, C.; Chabriere, E.; Elias, M. Crystal structure of VmoLac, a tentative quorum quenching lactonase from the extremophilic crenarchaeon Vulcanisaeta moutnovskia (2015), Sci. Rep., 5, 8372.
Organisms: Vulcanisaeta moutnovskia, Vulcanisaeta moutnovskia 768-28
Protein: VMUT_2255 (F0QXN6) [Vulcanisaeta moutnovskia, Vulcanisaeta moutnovskia 768-28]
Substrates and products: 4-nitrophenyl acetate + H2O -> 4-nitrophenol + acetate [Vulcanisaeta moutnovskia]; no activity with 4-nitrophenyl decanoate [Vulcanisaeta moutnovskia]
Metals and ions: Co2+ (the enzyme possesses a bi-cobalt active site) [Vulcanisaeta moutnovskia]
KM: 4.47 mM for 4-nitrophenyl acetate (pH 6.5, 50°C) [Vulcanisaeta moutnovskia]
kcat: 0.0245 s-1 for 4-nitrophenyl acetate (pH 6.5, 50°C) [Vulcanisaeta moutnovskia]
kcat/KM: 0.00548 mM-1 s-1 for 4-nitrophenyl acetate (pH 6.5, 50°C) [Vulcanisaeta moutnovskia]
Subunits: homodimer [Vulcanisaeta moutnovskia]
pH optimum: 6.5 (assay at) [Vulcanisaeta moutnovskia]
Temperature optimum: 50 °C (assay at) [Vulcanisaeta moutnovskia]
Thermal stability: 128 °C (Tm-value) [Vulcanisaeta moutnovskia]
Crystal structure: sitting drop vapor diffusion method at 20°C, X-ray structures of the enzyme bound to a fatty acid and to its substrate acyl-homoserine lactone [Vulcanisaeta moutnovskia]
Names used: VmoLac [Vulcanisaeta moutnovskia]

Zhuang, X.M.; Wei, X.; Tan, Y.; Xiao, W.B.; Yang, H.Y.; Xie, J.W.; Lu, C.; Li, H. Contribution of carboxylesterase and cytochrome P450 to the bioactivation and detoxification of isocarbophos and its enantiomers in human liver microsomes (2014), Toxicol. Sci., 140, 40-48.
Organisms: Homo sapiens
Substrates and products: isocarbophos + H2O -> ?
Inhibitors (-): bis(4-nitrophenyl) phosphoric acid (97% inhibition at 1 mM); EGTA (minimal inhibition); tetraisopropyl diphosphoramide (67% inhibition at 0.5 mM)
Localisation: microsome
Source tissue: liver

Li, X.J.; Zheng, R.C.; Wu, Z.M.; Ding, X.; Zheng, Y.G. Thermophilic esterase from Thermomyces lanuginosus molecular cloning, functional expression and biochemical characterization (2014), Protein Expr. Purif., 101, 1-7 .
Organisms: Thermomyces lanuginosus, Thermomyces lanuginosus DSM 10635
Protein: W8DVW0 [Thermomyces lanuginosus, Thermomyces lanuginosus DSM 10635]
Substrates and products: 2-carboxyethyl-3-cyano-5-methylhexanoic acid ethyl ester + H2O -> (3S)-2-carboxyethyl-3-cyano-5-methylhexanoic acid + ethanol [Thermomyces lanuginosus]; 4-nitrophenyl acetate + H2O -> 4-nitrophenol + acetate (about 55% of the activity with 4-nitrophenyl butanoate) [Thermomyces lanuginosus, Thermomyces lanuginosus DSM 10635]; 4-nitrophenyl butanoate + H2O -> 4-nitrophenol + butanoate (best substrate) [Thermomyces lanuginosus]; 4-nitrophenyl decanoate + H2O -> 4-nitrophenol + decanoate (about 10% of the activity with 4-nitrophenyl butanoate) [Thermomyces lanuginosus, Thermomyces lanuginosus DSM 10635]; 4-nitrophenyl hexanoate + H2O -> 4-nitrophenol + hexanoate (about 65% of the activity with 4-nitrophenyl butanoate) [Thermomyces lanuginosus, Thermomyces lanuginosus DSM 10635]; 4-nitrophenyl octanoate + H2O -> 4-nitrophenol + octanoate (about 30% of the activity with 4-nitrophenyl butanoate) [Thermomyces lanuginosus, Thermomyces lanuginosus DSM 10635]; no substrate: 4-nitrophenyl palmitate [Thermomyces lanuginosus, Thermomyces lanuginosus DSM 10635]
Metals and ions: Ba2+ [Thermomyces lanuginosus]; Ca2+ [Thermomyces lanuginosus]
Subunits: x * 34500, calculated, x * 35000, SDS-PAGE [Thermomyces lanuginosus]
pH optimum: 8.5 [Thermomyces lanuginosus]
pH range: 7.5-9 (low activity below or above) [Thermomyces lanuginosus]
Temperature optimum: 60 °C [Thermomyces lanuginosus]
Temperature range: 65 °C (80% of maximum activtiy) [Thermomyces lanuginosus]
pH stability: 7-9 (12 h, 80% residual activity) [Thermomyces lanuginosus]
Thermal stability: 60 °C (8 h, 50% resiudal activity) [Thermomyces lanuginosus]; 70 °C (60 min, 53% residual activity) [Thermomyces lanuginosus]
Cloning: expression in Escherichia coli [Thermomyces lanuginosus]
Application: synthesis (enzyme shows high enantioselectivity in the kinetic resolution of 2-carboxyethyl-3-cyano-5-methylhexanoic acid ethyl ester, which produce a valuable chiral intermediate-(3S)-2-carboxyethyl-3-cyano-5-methylhexanoic acid for the drug Pregabalin) [Thermomyces lanuginosus]

Almeida, R.; Alqueres, S.; Larentis, A.; Rössle, S.; Cardoso, A.; Almeida, W.; Bisch, P.; Alves, T.; Martins, O. Cloning, expression, partial characterization and structural modeling of a novel esterase from Pyrococcus furiosus (2006), Enzyme Microb. Technol., 39, 1128-1136 .
Organisms: Pyrococcus furiosus
Protein: PF2001 (Q8TZJ1)
Substrates and products: 4-methylumbelliferyl acetate + H2O -> 4-methylumbelliferol + acetate; 4-methylumbelliferyl heptanoate + H2O -> 4-methylumbelliferol + heptanoate; 4-methylumbelliferyl palmitate + H2O -> 4-methylumbelliferol + palmitate
Inhibitors (-): PMSF (completely inhibited by 1 mM)
pH optimum: 7
pH range: 6-8 (pH 6.0: 71% of maximal activity, pH 8.0: 82% of maximal activity)
Temperature optimum: 60 °C
Temperature range: 40-80 °C (40°C: about 50% of maximal activity, 70°C: about 65% of maximal activity)
Thermal stability: 75 °C (thermostable for 120 min); 100 °C (10 min, complete loss of activity)
Cloning: expressed in Escherichia coli BL21(DE3)
Names used: PF2001

Branco, R.; Estrada Gutarra, M.; Freire, D.; Almeida, R. Immobilization and characterization of a recombinant thermostable lipase (Pf2001) from pyrococcus furiosus on supports with different degrees of hydrophobicity (2010), Enzyme Res., 2010, 180418 .
Organisms: Pyrococcus furiosus
Protein: PF2001 (Q8TZJ1)
Substrates and products: 4-methylumbelliferyl heptanoate + H2O -> 4-methylumbelliferone + heptanoate
Function: immobilization of a recombinant enzyme from Pyrococcus furiosus (Pf2001DELTA60) by adsorption on supports of commercial origins with different degrees of hydrophobicity allows the hyperactivation of this enzyme (140% for butyl Sepabeads and 237% for octadecyl Sepabeads) and the obtainment of biocatalysts with attractive thermostability characteristics
Cloning: expression in Escherichia coli
Names used: PF2001

Varejao, N.; De-Andrade, R.; Almeida, R.; Anobom, C.; Foguel, D.; Reverter, D. Structural mechanism for the temperature-dependent activation of the hyperthermophilic Pf2001 esterase (2018), Structure, 26, 199-208.e3 .
Organisms: Pyrococcus furiosus
Protein: PF2001 (Q8TZJ1)
Substrates and products: 4-methylumbelliferyl butyrate + H2O -> 4-methylumbelliferol + butyrate; 4-methylumbelliferyl heptanoate + H2O -> 4-methylumbelliferol + heptanoate
KM: 0.01064 mM for 4-methylumbelliferyl heptanoate (pH 7.0, 70°C, wild-type enzyme); 0.01502 mM for 4-methylumbelliferyl heptanoate (pH 7.0, 70°C, mutant enzyme W194A); 0.02108 mM for 4-Methylumbelliferyl butyrate (pH 7.0, 70°C, mutant enzyme F198A); 0.03598 mM for 4-Methylumbelliferyl butyrate (pH 7.0, 70°C, mutant enzyme W194A); 0.06266 mM for 4-Methylumbelliferyl butyrate (pH 7.0, 70°C, wild-type enzyme)
kcat: 0.067 s-1 for 4-Methylumbelliferyl butyrate (pH 7.0, 70°C, mutant enzyme F198A); 0.159 s-1 for 4-Methylumbelliferyl butyrate (pH 7.0, 70°C, mutant enzyme W194A); 0.335 s-1 for 4-Methylumbelliferyl butyrate (pH 7.0, 70°C, wild-type enzyme); 0.49 s-1 for 4-methylumbelliferyl heptanoate (pH 7.0, 70°C, mutant enzyme W194A); 0.883 s-1 for 4-methylumbelliferyl heptanoate (pH 7.0, 70°C, wild-type enzyme)
kcat/KM: 3.2 mM-1 s-1 for 4-Methylumbelliferyl butyrate (pH 7.0, 70°C, mutant enzyme F198A); 4.5 mM-1 s-1 for 4-Methylumbelliferyl butyrate (pH 7.0, 70°C, mutant enzyme W194A); 5.3 mM-1 s-1 for 4-Methylumbelliferyl butyrate (pH 7.0, 70°C, wild-type enzyme); 6.5 mM-1 s-1 for 4-methylumbelliferyl heptanoate (pH 7.0, 70°C, mutant enzyme F198A); 32.6 mM-1 s-1 for 4-methylumbelliferyl heptanoate (pH 7.0, 70°C, mutant enzyme W194A); 82.8 mM-1 s-1 for 4-methylumbelliferyl heptanoate (pH 7.0, 70°C, wild-type enzyme)
Variants: F198A (mutant enzyme behaves as a monodisperse peak in analytical gel-filtration experiments at either 6°C or 55°C, indicating a reduced tendency to dimerize in this mutant. Significant reduction in the relative Kcat/Km of around 60% for the C7-chain substrate in comparison with wild-type enzyme); W194A (mutant enzyme behaves as a monodisperse peak in analytical gel-filtration experiments at either 6°C or 55°C, indicating a reduced tendency to dimerize in this mutant. Significant reduction in the relative Kcat/Km of around 90% for the C7-chain substrate in comparison with wild-type enzyme)
Subunits: dimer (2 * 30000, the crystal structure of the Pf2001 esterase shows two different conformations: monomer and dimer. A temperature-dependent activation mechanism of the Pf2001 esterase is proposed via dimerization that is necessary for the substrate channel formation in the active site cleft); monomer (1 * 30000, the crystal structure of the Pf2001 esterase shows two different conformations: monomer and dimer. A temperature-dependent activation mechanism of the Pf2001 esterase is proposed via dimerization that is necessary for the substrate channel formation in the active site cleft)
pH optimum: 7 (assay at)
Temperature optimum: 80 °C
Temperature range: 50-80 °C (50°C: about 50% of maximal activity, 80°C: temperature optimum)
Cloning: expression in Escherichia coli by using a His-tag expression vector
Names used: Pf2001 esterase

Fucinos, P.; Pastrana, L.; Sanroman, A.; Longo, M.; Hermoso, J.; Rua, M. An esterase from Thermus thermophilus HB27 with hyper-thermoalkalophilic properties Purification, characterisation and structural modelling (2011), J. Mol. Catal. B, 70, 127-137 .
Organisms: Thermus thermophilus
Protein: TT_C0904 (Q72J75)
Substrates and products: 4-nitrophenyl decanoate + H2O -> 4-nitrophenol + decanoate (preference for medium chain-length esters); 4-nitrophenyl dodecanoate + H2O -> 4-nitrophenol + dodecanoate (preference for medium chain-length esters); 4-nitrophenyl tetradecanoate + H2O -> 4-nitrophenol + tetradecanoate (preference for medium chain-length esters)
Specific activity: 317.2 µmol/min/mg (65°C, pH 8.0)
Localisation: membrane (membrane-associated enzyme)
Subunits: monomer (1 * 34000, SDS-PAGE)
Molecular weight: 34000 Da (SDS-PAGE); 36445 Da (calculated from sequence)
Temperature optimum: 80 °C (above)
pI: 8.37 (calculated from sequence)
Thermal stability: 85 °C (half-life: 135 min)
Application: biotechnology (due to its high thermal stability the enzyme is a very attractive enzyme for biotechnological purposes)
Names used: E34Tt

Fucinos, P.; Atanes, E.; Lopez-Lopez, O.; Solaroli, M.; Cerdan, M.; Gonzalez-Siso, M.; Pastrana, L.; Rua, M. Cloning, expression, purification and characterization of an oligomeric His-tagged thermophilic esterase from Thermus thermophilus HB27 (2014), Process Biochem., 49, 927-935 .
Organisms: Thermus thermophilus
Protein: TT_C0904 (Q72J75)
Substrates and products: 4-nitrophenyl decanoate + H2O -> 4-nitrophenol + decanoate (4-nitrophenyl decanoate is the most readily hydrolyzed substrate. The activity decreases sharply with increasing the chain length, being 4-nitrophenyldecanoate hydrolyzed at five times the rate of 4-nitrophenyl hexadecanoate); 4-nitrophenyl dodecanoate + H2O -> 4-nitrophenol + dodecanoate (4-nitrophenyl decanoate is the most readily hydrolyzed substrate. The activity decreases sharply with increasing the chain length, being 4-nitrophenyldecanoate hydrolyzed at five times the rate of 4-nitrophenyl hexadecanoate); 4-nitrophenyl hexadecanoate + H2O -> 4-nitrophenol + hexadecanoate (4-nitrophenyl decanoate is the most readily hydrolyzed substrate. The activity decreases sharply with increasing the chain length, being 4-nitrophenyldecanoate hydrolyzed at five times the rate of 4-nitrophenyl hexadecanoate); 4-nitrophenyl tetradecanoate + H2O -> 4-nitrophenol + tetradecanoate (4-nitrophenyl decanoate is the most readily hydrolyzed substrate. The activity decreases sharply with increasing the chain length, being 4-nitrophenyldecanoate hydrolyzed at five times the rate of 4-nitrophenyl hexadecanoate)
Subunits: dimer (2 * 37700, SDS-PAGE)
Molecular weight: 71800 Da (gel filtration)
pH optimum: 6.3 (His6-tagged recombinant enzyme); 8.5 (wild-type enzyme)
Thermal stability: 85 °C (half-life: 107.9 min)
Cloning: expressed in Escherichia coli as a His-tagged protein
Application: industry (the enzyme is highly thermostable (half-life of 107.9 min at 85°C), suggesting that E34Tt-His6 has potential for industrial applications)
Names used: E34Tt

Huang, J.; Zhang, Y.; Hu, Y. Functional characterization of a marine Bacillus esterase and its utilization in the stereo-selective production of D-methyl lactate (2016), Appl. Biochem. Biotechnol., 180, 1467-1481 .
Organisms: Bacillus sp. SCSIO 15121
Protein: A0A1B2BII0 (isolated from the Indian Ocean)
Substrates and products: 4-nitrophenyl acetate + H2O -> 4-nitrophenol + acetate (high activity); 4-nitrophenyl butyrate + H2O -> 4-nitrophenol + butyrate (best 4-nitrophenyl ester substrate); 4-nitrophenyl hexanoate + H2O -> 4-nitrophenol + hexanoate (lower activity); 4-nitrophenyl octanoate + H2O -> 4-nitrophenol + octanoate (low activity); esterase BSE01701 can enzymatically resolve inexpensive racemic methyl lactate and generate chiral D-methyl lactate, BSE01701 is utilized to generate optically pure D-methyl lactate through enzymatic kinetic resolution reactions, optimum conditions are 35°C, pH 9.0, and 60 % n-heptane. Enzyme BSE01701 preferentially hydrolyzes 4-nitrophenyl esters with short-chain fatty acids and exhibits its highest activity toward 4-nitrophenyl butyrate. The hydrolysis activities of BSE01701 are much lower when the aliphatic acyl-chain of substrate is longer than C8. BSE01701 is an esterase
Metals and ions: Ca2+ (activates at 1-5 mM); Mn2+ (activates at 1 mM, inhibits at 5 mM)
Activators (+): n-heptane (the enzyme activity is activated at 10% v/v by 10%); n-hexane (the enzyme activity is activated at 5% v/v by 11%); Sodium tripolyphosphate (STPP, activates at 0.1% w/v); Triton X-100 (activates at 0.1% w/v); Tween 20 (activates at 0.1% w/v); Tween 80 (activates at 0.1% w/v)
Inhibitors (-): Cu2+ (93.5% inhibition at 5 mM); Fe2+ (slight inhibition at 1 mM); K+ (slight inhibition at 1 mM); Mg2+ (slight inhibition at 1 mM); Mn2+ (activates at 1 mM, inhibits at 5 mM); Ni2+ (almost complete inhibition at 1-5 mM); Zn2+ (complete inhibition at 1-5 mM)
KM: Michaelis-Menten kinetics; 0.5 mM for 4-nitrophenyl butyrate (pH 8.5, 35°C, recombinant enzyme)
kcat: 1044 s-1 for 4-nitrophenyl butyrate (pH 8.5, 35°C, recombinant enzyme)
kcat/KM: 2088 mM-1 s-1 for 4-nitrophenyl butyrate (pH 8.5, 35°C, recombinant enzyme)
Subunits: x * 28973, sequence calculation
pH optimum: 8.5
pH range: 7.5-9 (high activity within this range)
Temperature optimum: 35 °C
Temperature range: 20-50 °C (over 60% of maximal activity within this range); 30-45 °C (over 80% of maximal activity within this range)
pI: 5.62 (sequence calculation)
pH stability: 7-8 (purified recombinant His-tagged enzyme, 35°C, over 60% activity retained after 12 h, a sharp decrease in hydrolysis activity is observed at over pH 9.0)
Thermal stability: 4 °C (purified recombinant His-tagged enzyme, 12 h, loss of 40% activity); 25 °C (purified recombinant His-tagged enzyme, 12 h, loss of 60% activity); 35 °C (purified recombinant His-tagged enzyme, 12 h, loss of 70% activity); 45 °C (purified recombinant His-tagged enzyme, 2 h, loss of over 95% activity, after 4 h inactivation)
Organic solvents: 1,4-dioxane (the enzyme activity is reduced by 60-95.5% at 5-10% v/v); Acetone (the enzyme activity is reduced by 44% at 10% v/v); dichloromethane (the enzyme activity is reduced by 73-91% at 5-10% v/v); DMSO (the enzyme activity is stable at 5-10% v/v); Methanol (the enzyme activity is reduced by 38% at 10% v/v); n-decane (the enzyme activity is reduced by 11-23% at 5-10% v/v); n-heptane (the enzyme activity is stable at 5-10% v/v); n-hexane (the enzyme activity is stable at 5-10% v/v); n-octanol (the enzyme activity is reduced by 22-90% at 5-10% v/v); n-propanol (the enzyme activity is reduced by 93.5% at 10% v/v); tetrahydrofuran (the enzyme activity is reduced by 33-96% at 5-10% v/v); toluene (the enzyme activity is reduced by 46.5-62% at 5-10% v/v); xylene (the enzyme activity is reduced by 44% at 5-10% v/v)
Cloning: DNA and amino acid sequence determination and analysis, sequence comparisons, recombinant expression of His-tagged BSE01701 esterase in Escherichia coli strain BL21(DE3), subcloning in Escherichia coli strain DH5alpha
Purification: recombinant His-tagged BSE01701 esterase from Escherichia coli strain BL21(DE3) by nickel affinity chromatography and gel filtration
Application: synthesis (utilization of a marine bacillus esterase in the stereo-selective production of D-methyl lactate through enzymatic kinetic resolution reactions)
Names used: Bacillus esterase; BSE01701

Yan, X.; Wang, J.; Sun, Y.; Zhu, J.; Wu, S. Facilitating the evolution of esterase activity from a promiscuous enzyme (Mhg) with catalytic functions of amide hydrolysis and carboxylic acid perhydrolysis by engineering the substrate entrance tunnel (2016), Appl. Environ. Microbiol., 82, 6748-6756 .
Organisms: Microbacterium hydrocarbonoxydans, Microbacterium hydrocarbonoxydans NBRC 103074
Substrates and products: 2-naphthyl acetate + H2O -> 2-naphthol + acetate (substrate of mutant L233G) [Microbacterium hydrocarbonoxydans, Microbacterium hydrocarbonoxydans NBRC 103074]; 4-nitrophenyl butyrate + H2O -> 4-nitrophenol + butyrate (no activity with wild-type enzyme Mhg but with enzyme L233 mutants) [Microbacterium hydrocarbonoxydans, Microbacterium hydrocarbonoxydans NBRC 103074]; 4-nitrophenyl caproate + H2O -> 4-nitrophenol + caproate (no activity with wild-type enzyme Mhg but with enzyme mutant L233G) [Microbacterium hydrocarbonoxydans, Microbacterium hydrocarbonoxydans NBRC 103074]; 5-methyl-2-(propan-2-yl)cyclohexyl acetate + H2O -> ? (substrate of mutant L233P) [Microbacterium hydrocarbonoxydans, Microbacterium hydrocarbonoxydans NBRC 103074]; methyl 2-methylbutyrate + H2O -> 2-methylbutanoic acid + methanol (substrate of mutant L233P) [Microbacterium hydrocarbonoxydans]; methyl 2-tetrahydrofuroate + H2O -> tetrahydrofuran-2-carboxylic acid + methanol (substrate of mutant L233P) [Microbacterium hydrocarbonoxydans]; methyl 3-cyclohexene-1-carboxylic acid + H2O -> 3-cyclohexene-1-carboxylic acid + methanol (substrate of mutant L233P) [Microbacterium hydrocarbonoxydans]; methyl 3-phenyloxirane-2-carboxylate + H2O -> 3-phenyloxirane-2-carboxylic acid + methanol (substrate of mutant L233S) [Microbacterium hydrocarbonoxydans]; methyl-(-)-3-(4-methoxyphenyl) oxirane carboxylate + H2O -> ? (substrate of mutant L233S) [Microbacterium hydrocarbonoxydans]; enantioselectivity of racemic esters catalyzed by the Mhg mutant variants, mutant substrate specificities, overview [Microbacterium hydrocarbonoxydans, Microbacterium hydrocarbonoxydans NBRC 103074]
KM: Michaelis-Menten kinetics [Microbacterium hydrocarbonoxydans]
Function: Mhg homology structure modeling, structure comparison to esterase from Pseudomonas fluorescens, PDB ID 1VA4, overview [Microbacterium hydrocarbonoxydans]; physiological function (despite having high structural similarity to and sharing an identical catalytic triad with an extensively studied esterase from Pseudomonas fluorescens, wild-type enzyme Mhg from Microbacterium hydrocarbonoxydans does not show any esterase activity. Mhg, a typical alpha/beta fold hydrolase, is a gamma-lactamase (EC 3.5.2.) and also shows perhydrolase activities. But the engineered residue L233 point mutants show specific esterase activities, overview) [Microbacterium hydrocarbonoxydans]
Variants: L233A (site-directed mutagenesis, L233A mutant exhibits esterase activity versus 4-nitrophenyl butyrate) [Microbacterium hydrocarbonoxydans]; L233A/F144R (site-directed mutagenesis, the mutant is a very specific esterase without any beta-lactamase and perhydrolase activities, and almost no (-)-gamma-lactamase activity) [Microbacterium hydrocarbonoxydans]; L233G (site-directed mutagenesis, the mutant is a very specific esterase without any beta-lactamase and perhydrolase activities, and almost no (-)-gamma-lactamase activity) [Microbacterium hydrocarbonoxydans]; L233P (site-directed mutagenesis, L233A mutant exhibits esterase activity versus 4-nitrophenyl butyrate and shows slightly reduced (-)-gamma-lactamase activity compared to the wild-type) [Microbacterium hydrocarbonoxydans]; L233S (site-directed mutagenesis, L233A mutant exhibits esterase activity versus 4-nitrophenyl butyrate) [Microbacterium hydrocarbonoxydans]; by engineering the entrance tunnel, entering into the substrate-binding pocket, with only one or two amino acid substitutions, five esterase variants of Mhg are obtained. The variants exhibit a very broad substrate acceptance, hydrolyzing not only the classical 4-nitrophenol esters but also various types of chiral esters, which are widely used as drug intermediates. Site 233 at the entrance tunnel of Mhg is found to play a pivotal role in modulating the three catalytic activities by adjusting the size and shape of the tunnel, with different amino acid substitutions at this site facilitating different activities. Remarkably, the variant with the L233G mutant is a very specific esterase without any beta-lactamase and perhydrolase activities. Considering the amino acid conservation and differentiation, this site could be a key target for future protein engineering. Engineering the entrance tunnel is an efficient strategy to regulate enzyme catalytic capabilities [Microbacterium hydrocarbonoxydans]
pH optimum: 7.5 (assay at) [Microbacterium hydrocarbonoxydans]
Temperature optimum: 30 °C (assay at) [Microbacterium hydrocarbonoxydans]
Cloning: gene mhg, recombinant expression of wild-type and mutant enzymes in Escherichia coli [Microbacterium hydrocarbonoxydans]

Adesioye, F.A.; Makhalanyane, T.P.; Vikram, S.; Sewell, B.T.; Schubert, W.D.; Cowan, D.A. Structural characterization and directed evolution of a novel acetyl xylan esterase reveals thermostability determinants of the carbohydrate esterase 7 family (2018), Appl. Environ. Microbiol., 84, e02695-17 .
Organisms: uncultured bacterium
Protein: gene from Namib hypolith metagenomic data set
Substrates and products: 2-naphthyl acetate + H2O -> 2-naphthol + acetate; 4-methylumbelliferyl acetate + H2O -> 4-methylumbelliferol + acetate; 4-nitrophenyl acetate + H2O -> 4-nitrophenol + acetate (best substrate); 4-nitrophenyl butyrate + H2O -> 4-nitrophenol + butyrate; 4-nitrophenyl octanoate + H2O -> 4-nitrophenol + octanoate (low activity by mutant NaM1H2, not by wild-type enzyme); 7-aminocephalosporanic acid + H2O -> (6R,7R)-7-amino-3-(hydroxymethyl)-8-oxo-5-thia-1-azabicyclo[4.2.0]oct-2-ene-2-carboxylic acid + acetate; CE7 enzymes, like mesophilic CE7 AcXE, Axe1NaM1, possess a unique and narrow specificity for acetylated substrates. Enzyme NaM1 also shows tributyrin-hydrolyzing activity. No activity of the wild-type enzyme with 4-nitrophenol octanoate and 4-nitrophenol palmitate, mutant NaM1H2 shows low activity with 4-nitrophenol octanoate; in general, CE7 enzymes possess a unique and narrow specificity for acetylated substrates. Enzyme NaM2 shows no tributyrin-hydrolyzing activity; in general, CE7 enzymes possess a unique and narrow specificity for acetylated substrates. Enzyme NaM3 shows no tributyrin-hydrolyzing activity; xylan + H2O -> ? (polymeric xylan, low activity by the wild-type enzyme, no activity by enzyme mutant NaM1H2)
Metals and ions: NaCl (enzyme NaM1 reatins about 50% activity in 5 M NaCl at 40°C after 1 h)
Activators (+): NaM1 activity and thermal stability are not affected by bovine serum albumin or other stabilizing solutes other than NaCl and trehalose
Inhibitors (-): NaM1 activity and thermal stability are not affected by bovine serum albumin or other stabilizing solutes other than NaCl and trehalose
KM: 0.1-0.58 mM for 4-nitrophenyl acetate (recombinant wild-type enzyme, pH 8.5, 30°C); 0.13 mM for 4-nitrophenyl butyrate (recombinant mutant NaM1H2, pH 8.5, 30°C); 0.19 mM for 4-nitrophenyl octanoate (recombinant mutant NaM1H2, pH 8.5, 30°C); 0.2 mM for 2-naphthyl acetate (recombinant wild-type enzyme, pH 8.5, 30°C); 0.41 mM for 2-naphthyl acetate (recombinant mutant NaM1H2, pH 8.5, 30°C); 0.42 mM for 4-nitrophenyl acetate (recombinant mutant N96S, pH 8.5, 30°C); 0.46 mM for 7-aminocephalosporanic acid (recombinant wild-type enzyme, pH 8.5, 30°C); 0.47 mM for 4-methylumbelliferyl acetate (recombinant mutant NaM1H2, pH 8.5, 30°C); 0.51 mM for 7-aminocephalosporanic acid (recombinant mutant NaM1H2, pH 8.5, 30°C); 0.63 mM for 4-nitrophenyl acetate (recombinant mutant F210L, pH 8.5, 30°C); 0.7 mM for 4-nitrophenyl butyrate (recombinant wild-type enzyme, pH 8.5, 30°C); 0.76 mM for 4-nitrophenyl acetate (recombinant mutant NaM1H2, pH 8.5, 30°C); 166.7 mM for 4-methylumbelliferyl acetate (recombinant wild-type enzyme, pH 8.5, 30°C)
kcat: 1.11 s-1 for 4-nitrophenyl octanoate (recombinant mutant NaM1H2, pH 8.5, 30°C); 7.67 s-1 for 4-nitrophenyl butyrate (recombinant wild-type enzyme, pH 8.5, 30°C); 12.18 s-1 for 4-nitrophenyl butyrate (recombinant mutant NaM1H2, pH 8.5, 30°C); 46.7 s-1 for 7-aminocephalosporanic acid (recombinant mutant NaM1H2, pH 8.5, 30°C); 46.7 s-1 for 2-naphthyl acetate (recombinant mutant NaM1H2, pH 8.5, 30°C); 95.9 s-1 for 4-nitrophenyl acetate (recombinant mutant F210L, pH 8.5, 30°C); 126 s-1 for 4-methylumbelliferyl acetate (recombinant mutant NaM1H2, pH 8.5, 30°C); 133.3 s-1 for 7-aminocephalosporanic acid (recombinant wild-type enzyme, pH 8.5, 30°C); 133.3 s-1 for 2-naphthyl acetate (recombinant wild-type enzyme, pH 8.5, 30°C); 166.7 s-1 for 4-methylumbelliferyl acetate (recombinant wild-type enzyme, pH 8.5, 30°C); 206 s-1 for 4-nitrophenyl acetate (recombinant mutant NaM1H2, pH 8.5, 30°C); 293.3-492.3 s-1 for 4-nitrophenyl acetate (recombinant wild-type enzyme, pH 8.5, 30°C); 565 s-1 for 4-nitrophenyl acetate (recombinant mutant N96S, pH 8.5, 30°C)
kcat/KM: 5.83 mM-1 s-1 for 4-nitrophenyl octanoate (recombinant mutant NaM1H2, pH 8.5, 30°C); 11 mM-1 s-1 for 4-nitrophenyl butyrate (recombinant wild-type enzyme, pH 8.5, 30°C); 114 mM-1 s-1 for 2-naphthyl acetate (recombinant mutant NaM1H2, pH 8.5, 30°C); 122 mM-1 s-1 for 7-aminocephalosporanic acid (recombinant mutant NaM1H2, pH 8.5, 30°C); 167 mM-1 s-1 for 4-methylumbelliferyl acetate (recombinant wild-type enzyme, pH 8.5, 30°C); 260 mM-1 s-1 for 7-aminocephalosporanic acid (recombinant wild-type enzyme, pH 8.5, 30°C); 272-2720 mM-1 s-1 for 4-nitrophenyl acetate (recombinant mutant NaM1H2, pH 8.5, 30°C); 667 mM-1 s-1 for 2-naphthyl acetate (recombinant wild-type enzyme, pH 8.5, 30°C); 843-3260 mM-1 s-1 for 4-nitrophenyl acetate (recombinant wild-type enzyme, pH 8.5, 30°C); 1280 mM-1 s-1 for 4-nitrophenyl butyrate (recombinant mutant NaM1H2, pH 8.5, 30°C); 1340 mM-1 s-1 for 4-nitrophenyl acetate (recombinant mutant N96S, pH 8.5, 30°C); 1520 mM-1 s-1 for 4-nitrophenyl acetate (recombinant mutant F210L, pH 8.5, 30°C); 2680 mM-1 s-1 for 4-methylumbelliferyl acetate (recombinant mutant NaM1H2, pH 8.5, 30°C)
Specific activity: 1.86 µmol/min/mg (purified recombinant mutant NaM1H2, pH 8.5, 30°C, substrate 4-nitrophenyl octanoate); 6.05 µmol/min/mg (purified recombinant wild-type enzyme, pH 8.5, 30°C, substrate xylan); 12.96 µmol/min/mg (purified recombinant wild-type enzyme, pH 8.5, 30°C, substrate 4-nitrophenyl butyrate); 20.46 µmol/min/mg (purified recombinant mutant NaM1H2, pH 8.5, 30°C, substrate 4-nitrophenyl butyrate); 78.51 µmol/min/mg (purified recombinant mutant NaM1H2, pH 8.5, 30°C, substrate 2-naphthyl acetate); 106.25 µmol/min/mg (purified recombinant mutant NaM1H2, pH 8.5, 30°C, substrate 7-aminocephalosporanic acid); 162.2 µmol/min/mg (purified recombinant mutant F210L, pH 8.5, 30°C, substrate 4-nitrophenyl acetate); 200 µmol/min/mg (purified recombinant wild-type enzyme, pH 8.5, 30°C, substrate 7-aminocephalosporanic acid); 211.7 µmol/min/mg (purified recombinant mutant NaM1H2, pH 8.5, 30°C, substrate 4-methylumbelliferyl acetate); 222.2 µmol/min/mg (purified recombinant wild-type enzyme, pH 8.5, 30°C, substrate 2-naphthyl acetate); 277.8 µmol/min/mg (purified recombinant wild-type enzyme, pH 8.5, 30°C, substrate 4-methylumbelliferyl acetate); 348.3 µmol/min/mg (purified recombinant mutant NaM1H2, pH 8.5, 30°C, substrate 4-nitrophenyl acetate); 488.9-832.4 µmol/min/mg (purified recombinant wild-type enzyme, pH 8.5, 30°C, substrate 4-nitrophenyl acetate); 955.4 µmol/min/mg (purified recombinant mutant N96S, pH 8.5, 30°C, substrate 4-nitrophenyl acetate)
Function: evolution (the enzyme NaM1 belongs to the carbohydrate esterase 7 (CE7) family enzymes, i.e. Axe1NaM1. CE7 enzymes are intracellular enzymes that possess a unique and narrow specificity for acetylated substrates. The putative AcXE-encoding genes, Axe1NaM1 (CE7), Axe1NaM2 (CE7), and XynBNaM3-like (CE3), have 64, 69, and 59% sequence identities, respectively, to known AcXE sequences from actinobacteria and distinct domain arrangements. The Axe1 domains are encoded by nucleotides 19 to 966 and 19 to 972 of the Axe1NaM1 and Axe1NaM2 genes, respectively, and shared 46.5% sequence identity. The two genes are located on two distinct contigs. The Axe1NaM1, Axe1NaM2, and XynBNaM3-like proteins, i.e. NaM1, NaM2, and NaM3, all exhibit a Ser-His-Asp(Glu) catalytic triad and a GXSXG or GDS(L) motif typical of the CE7 or CE3 family, respectively); evolution (the enzyme NaM2 belongs to the carbohydrate esterase 7 (CE7) family enzymes. CE7 enzymes are intracellular enzymes that possess a unique and narrow specificity for acetylated substrates. The putative AcXE-encoding genes, Axe1NaM1 (CE7), Axe1NaM2 (CE7), and XynBNaM3-like (CE3), have 64, 69, and 59% sequence identities, respectively, to known AcXE sequences from actinobacteria and distinct domain arrangements. The Axe1 domains are encoded by nucleotides 19 to 966 and 19 to 972 of the Axe1NaM1 and Axe1NaM2 genes, respectively, and share 46.5% sequence identity. The two genes are located on two distinct contigs. The Axe1NaM1, Axe1NaM2, and XynBNaM3-like proteins, i.e. NaM1, NaM2, and NaM3, all exhibit a Ser-His-Asp(Glu) catalytic triad and a GXSXG or GDS(L) motif typical of the CE7 or CE3 family, respectively); evolution (the putative AcXE-encoding genes, Axe1NaM1 (CE7), Axe1NaM2 (CE7), and XynBNaM3-like (CE3), have 64, 69, and 59% sequence identities, respectively, to known AcXE sequences from actinobacteria and distinct domain arrangements. The Axe1 domains are encoded by nucleotides 19 to 966 and 19 to 972 of the Axe1NaM1 and Axe1NaM2 genes, respectively, and shared 46.5% sequence identity. The two genes are located on two distinct contigs. The Axe1NaM1, Axe1NaM2, and XynBNaM3-like proteins, i.e. NaM1, NaM2, and NaM3, all exhibit a Ser-His-Asp(Glu) catalytic triad and a GXSXG or GDS(L) motif typical of the CE7 or CE3 family, respectively); catalytic residues of NaM1 correspond to Ser185, His304, and Asp275. Ser185 is located toward the end of a concave substrate binding pocket that extends to the S2 pocket accommodating the substrate acyl moiety. His304 bridges Ser185 and Asp275. In the presence of substrate, Asp275 polarizes His304 to deprotonate Ser185, allowing the latter to attack the carbonyl carbon of the substrate ester to initiate bond cleavage. Enzyme NaM1 exhibits the alpha/beta-hydrolase motif GXSXG (GYSQG) in loop beta6-alpha5. Structure-function analysis, overview; catalytic residues of NaM1 correspond to Ser187, His307, and Asp273. Ser187 is located toward the end of a concave substrate binding pocket that extends to the S2 pocket accommodating the substrate acyl moiety. His307 bridges Ser185 and Asp273. In the presence of substrate, Asp273 polarizes His307 to deprotonate Ser187, allowing the latter to attack the carbonyl carbon of the substrate ester to initiate bond cleavage. Enzyme NaM1 exhibits the alpha/beta-hydrolase motif GXSXG (GYSQG) in loop beta6-alpha5. Structure-function analysis, overview; the NaM3 sequence contains catalytic residues typical of SGNH hydrolases: Ser49, Gly106, Asn163, and His225
Localisation: extracellular (residues 1 to 32 encoded by the NaM3 gene represent a signal peptide); intracellular; no signal peptide sequences identified for NaM1; no signal peptide sequences identified for NaM2
Source tissue: optimal production at 18°C for NaM3; optimal production at 25°C for NaM1; optimal production at 25°C for NaM2
Variants: F210L (resulting from point mutations T634C, site-directed mutagenesis, the mutant shows lower thermostability compared to double mutant N96S/F210L); error-prone PCR and site-directed mutagenesis for directed evolution experiments increasing the enzyme's thermal stability and catalytic efficiency, overview. Enzyme variants NaM1H2, NaM1D8, and NaM1B4 each containing two point mutations, one of which is silent in both NaM1D8 and NaM1B4. NaM1H2 has two amino acid substitutions, N96S and F210L; N96S (resulting from point mutations A293G, site-directed mutagenesis, the mutant shows lower thermostability compared to double mutant N96S/F210L); N96S/F210L (mutant NaM1H2, site-directed mutagenesis, the mutation results in a simultaneous improvement in thermal stability and catalytic efficiency and increases the acyl moiety substrate range of enzyme mutant NaM1H2)
Subunits: x * 26000, about, sequence calculation; x * 35900, about, sequence calculation; homohexamer (6 * 35600, about, sequence calculation); the hexamer is composed of two trimers, each NaM1 monomer directly interacts with the two monomers from the same trimer and with two monomers from the opposite trimer
Molecular weight: 216000 Da (recombinant wild-type enzyme, gel filtration)
pH optimum: 8.5 (recombinant wild-type enzyme)
Temperature optimum: 30 °C (recombinant wild-type enzyme NaM1); 35 °C (recombinant wild-type enzyme NaM1 in presence of 1 M NaCl); 40 °C (recombinant enzyme mutant NaM1H2)
Temperature range: 20-50 °C (recombinant wild-type enzyme, activity range, profile overview. Most stable at 30°C, 10% activity at 40°C after 1 h, 33% activity at 50°C with 1 M NaCl after 1 h, loss of activity at 55°C after 1 h); 25-75 °C (recombinant mutant NaM1H2, activity range, profile overview)
pI: 5.1 (sequence calculation); 5.5 (sequence calculation); 5.8 (sequence calculation)
pH stability: 8 (purified recombinant wild-type enzyme, most stable at)
Thermal stability: a reduced side-chain volume of protein core residues is relevant to the thermal stability of NaM1; 47-70 °C (the wild-type enzyme has a melting temperature (Tm) of 47°C and an unfolding transition at 45°C, while the double mutant NaM1H2 melts at 63°C and unfolds at 60°C. The mutants NaM1N96S and NaM1F210L show thermal unfolding at 50°C and have a melting temperature of 52°C, and lose all secondary structures at 70°C); 50 °C (purified recombinant wild-type enzyme lose of 50% activity after 25 min, mutant N96S loses 50% activity after 20 min, mutant F210L loses 80% after 20 min, while mutant NaM1H2 (N96S/F210L) is completely stable for 25 min); 55 °C (purified recombinant wild-type enzyme, inactivation after 20 min); 60 °C (purified recombinant wild-type enzyme, inactivation within 5 min. Purified recombinant mutant NaM1H2 is completely stable for 60 min, and shows 150% activity after 15 min); 65 °C (purified recombinant mutant NaM1H2, completely stable for 10 min, loss of 30% activity after 15 min, of 50% after 25 min, and of 65% after 30 min); 70 °C (purified recombinant mutant NaM1H2, inactivation within 5 min)
Stability: wild-type NaM1 activity and thermal stability are not affected by bovine serum albumin or other stabilizing solutes other than NaCl and trehalose